Social behavior enabled by cln8 Drer
Organism: Danio rerio
Type: Gene Ontology causal activity model

Activities:
1. activity of cln8 [mutant phenotype: PMID 39791756]
   is causally upstream of or within locomotory exploration behavior [mutant phenotype: PMID 39791756]

2. activity of cln8 [mutant phenotype: PMID 39791756]
   is causally upstream of or within social behavior [mutant phenotype: PMID 39791756]

3. activity of cln8 [mutant phenotype: PMID 39791756]
   is causally upstream of or within aggressive behavior [mutant phenotype: PMID 39791756]

4. activity of cln8 [mutant phenotype: PMID 39791756]
   is causally upstream of or within cognition [mutant phenotype: PMID 39791756]

Gene products: cln8